MNXR190816: CMP nucleosidase

Reaction: CMP (MNXM1103302) + 2 H(+) (MNXM1) + H2O (WATER) = alpha-D-ribofuranose 5-phosphate (MNXM1363910) + cytosine (MNXM761)
Mass and charge balanced.
EC numbers: 3.2.2.10 (pyrimidine-5'-nucleotide nucleosidase)

The same reaction in each source database:
- BiGG CMPN (CMP nucleosidase): Cytosine + Alpha-D-Ribose 5-phosphate = CMP C9H12N3O8P + H2O H2O
- KEGG R00510 (cytidine-5'-monophosphate phosphoribohydrolase): CMP + H2O <=> Cytosine + D-Ribose 5-phosphate
- MetaCyc RXN-14065: CMP + H2O => cytosine + D-ribofuranose 5-phosphate
- Rhea 30075: CMP + H2O = cytosine + D-ribose 5-phosphate
- ModelSEED rxn00362 (Cytidine-5'-monophosphate phosphoribohydrolase; Cytidine-5'-monophosphate phosphoribo(deoxyribo)hydrolase; R00510): H2O + CMP = ribose-5-phosphate + Cytosine
- ModelSEED rxn15049 (Cytidine-5'-monophosphate phosphoribohydrolase; CMP nucleosidase; R00510): H2O + CMP = Cytosine + alpha-D-Ribose 5-phosphate
